EC 3.1.3.71: 2-phosphosulfolactate phosphatase (BRENDA)
BRENDA pathways: coenzyme M biosynthesis; degradation of pentoses
KEGG pathways: Biosynthesis of secondary metabolites; Glyoxylate and dicarboxylate metabolism; Methane metabolism; Microbial metabolism in diverse environments
MetaCyc pathways: coenzyme M biosynthesis I; photorespiration I; photorespiration II; photorespiration III

Graham, D.E.; Graupner, M.; Xu, H.; White, R.H. Identification of coenzyme M biosynthetic 2-phosphosulfolactate phosphatase. A member of a new class of Mg2+-dependent acid phosphatases (2001), Eur. J. Biochem., 268, 5176-5188.
Organisms: Methanocaldococcus jannaschii, Methanosarcina thermophila
Natural substrates and products: 2-phospho-3-sulfolactate + H2O -> 3-sulfolactate + phosphate (the enzyme catalyzes the second step in biosynthesis of coenzyme M) [Methanocaldococcus jannaschii]
Substrates and products: (R)-2-phospholactate + H2O -> lactate + phosphate [Methanocaldococcus jannaschii]; (R)-phosphomalate + H2O -> malate + phosphate [Methanocaldococcus jannaschii]; (S)-2-phospholactate + H2O -> lactate + phosphate (no activity with (R)-phospholactate) [Methanocaldococcus jannaschii]; (S)-2-phosphomalate + H2O -> malate + phosphate [Methanocaldococcus jannaschii]; in presence of (S)-lactate the histidine-tagged enzyme can dephosphorylate phosphoglycolate and produce 2-phospholactate [Methanocaldococcus jannaschii]; phosphoglycolate + H2O -> glycolate + phosphate [Methanocaldococcus jannaschii]; rac-2-phosphosulfolactate + H2O -> sulfolactate + phosphate [Methanocaldococcus jannaschii, Methanosarcina thermophila]
Metals and ions: Co2+ (can fully substitute for Mg2+) [Methanocaldococcus jannaschii]; Cu2+ (weak activation) [Methanocaldococcus jannaschii]; Mg2+ (dependent on, at a concentration approximately equimolar with substrate) [Methanocaldococcus jannaschii]; Mn2+ (can fully substitute for Mg2+) [Methanocaldococcus jannaschii]; Ni2+ (can fully substitute for Mg2+) [Methanocaldococcus jannaschii]; Zn2+ (can fully substitute for Mg2+) [Methanocaldococcus jannaschii]
Inhibitors (-): 2-carboxyethylphosphonate (weak, polyhistidine-tagged enzyme) [Methanocaldococcus jannaschii]; Ca2+ (in presence of equimolar Mg2+, polyhistidine-tagged enzyme) [Methanocaldococcus jannaschii]; Cd2+ (in presence of equimolar Mg2+, polyhistidine-tagged enzyme) [Methanocaldococcus jannaschii]; Cu+ (in presence of equimolar Mg2+, polyhistidine-tagged enzyme) [Methanocaldococcus jannaschii]; Fe2+ (in presence of equimolar Mg2+, polyhistidine-tagged enzyme) [Methanocaldococcus jannaschii]; Fe3+ (in presence of equimolar Mg2+, polyhistidine-tagged enzyme) [Methanocaldococcus jannaschii]; Mg2+ (in presence of equimolar Mg2+, polyhistidine-tagged enzyme) [Methanocaldococcus jannaschii]; vanadate [Methanocaldococcus jannaschii]
KM: 0.009 mM for (S)-phosphomalate [Methanocaldococcus jannaschii]; 0.011 mM for (R)-phosphomalate [Methanocaldococcus jannaschii]; 0.034 mM for Phosphoglycolate [Methanocaldococcus jannaschii]; 0.063 mM for rac-phosphosulfolactate [Methanocaldococcus jannaschii]; 0.148 mM for (S)-phospholactate [Methanocaldococcus jannaschii]
Specific activity: 48 µmol/min/mg (rac-phosphosulfolactate) [Methanocaldococcus jannaschii]
Subunits: x * 30000, SDS-PAGE [Methanocaldococcus jannaschii]
Molecular weight: 30000 Da (x * 30000, SDS-PAGE) [Methanocaldococcus jannaschii]
pH optimum: 5.5 (polyhistidine-tagged enzyme, hydrolysis of rac-phosphosulfolactate) [Methanocaldococcus jannaschii]
pH range: 4.5-7 (pH 4.5: about 80% of maximal activity, pH 7.0: about 55%of maximal activity, polyhistidine-tagged enzyme, hydrolysis of rac-phosphosulfolactate) [Methanocaldococcus jannaschii]
Temperature optimum: 75 °C (polyhistidine-tagged enzyme, hydrolysis of rac-phosphosulfolactate) [Methanocaldococcus jannaschii]
Temperature range: 65-85 °C (65°C: about 50% of maximal activity, 85°C: about 70% of maximal activity, polyhistidine-tagged enzyme, hydrolysis of rac-phosphosulfolactate) [Methanocaldococcus jannaschii]
Storage: -30°C, in presence of 50% v/v glycerol, 25% loss of activity after 3 weeks [Methanocaldococcus jannaschii]; 4°C, 7% loss of activity after 3 weeks [Methanocaldococcus jannaschii]
Cloning: expression in Escherichia coli [Methanocaldococcus jannaschii]

DiDonato, M.; Krishna, S.S.; Schwarzenbacher, R.; McMullan, D.; Agarwalla, S.; Brittain, S.M.; Miller, M.D.; Abdubek, P.; Ambing, E.; Axelrod, H.L.; Canaves, J.M.; Chiu, H.; Deacon, A.M.; Duan, L.; Elsliger, M.; Godzik, A.; Grzechnik, S.K.; Hale, J.; et.al. Crystal structure of 2-phosphosulfolactate phosphatase (ComB) from Clostridium acetobutylicum at 2.6.A. resolution reveals a new fold with a novel active site (2006), Proteins Struct. Funct. Bioinform., 65, 771-776.
Organisms: Clostridium acetobutylicum
Protein: comB (Q97E82)
Substrates and products: residues involved in catalysis and/or binding include Arg29, Asp26, Asp154, Asp155, Thr103, Thr147, and Asn104
Metals and ions: Mg2+ (contains two Mg2+ ions in the asymmetric unit)
Subunits: dimer (crystallography)
Molecular weight: 26010 Da (gel filtration)
Crystal structure: by the nanodroplet vapor diffusion method, at 2.6 A resolution. Belongs to space group C2221 with unit cell parameters a = 46.70, b = 69.19, c = 453.52 A. Model of three ComB monomers (residues 1-235 for chains A, B, and C), three (2R)-3-sulfolactate molecules, and 93 water molecules in the asymmetric unit. ComB is composed of 10 beta-strands, nine alpha-helices and five 310-helices
Cloning: into plasmid pMH4, expressed in Escherichia coli strain DL41
Purification: on Ni2+ resin and by gel filtration
Names used: ComB